Activation, Stellate cell leads to Liver Injury
Key event relationship 1868, AOP-Wiki
Upstream event: Activation, Stellate cell
Downstream event: Liver Injury

Part of:
- Inhibition of N-linked glycosylation leads to liver injury (AOP 285)

Description:
Stellate cell activation produces alterations in the extracellular matrix composition which lead to liver injury

Biological plausibility:
Apoptosis of hepatocytes from CHOP leads to Kupffer cell activation, which leads to induction of TGF-β1 expression. This in turn activates stellate cells and activation of inflammation response. This results in collagen accumulation and change in extracellular matrix composition in the liver causing fibrosis. (Vinken et al 2015, Ladesmann 2016) (Iracheta-Vellve et al., 2016)(Koo et al., 2016)(Guicciardi et al., 2013)

Uncertainties and inconsistencies:
Inflamation response, not direct key event.

References:
Guicciardi, M. E. et al. (2013) ‘Apoptosis and Necrosis in the Liver Maria’, Comprehensive Physiology, 3(2), pp. 977–1010. doi: 10.1002/cphy.c120020.Apoptosis.
Iracheta-Vellve, A. et al. (2016) ‘Endoplasmic reticulum stress-induced hepatocellular death pathways mediate liver injury and fibrosis via stimulator of interferon genes’, Journal of Biological Chemistry. doi: 10.1074/jbc.M116.736991.
Koo, J. H. et al. (2016) ‘Endoplasmic Reticulum Stress in Hepatic Stellate Cells Promotes Liver Fibrosis via PERK-Mediated Degradation of HNRNPA1 and Up-regulation of SMAD2’, Gastroenterology. Elsevier, Inc, 150(1), p. 181–193.e8. doi: 10.1053/j.gastro.2015.09.039.